FHIT (fragile histidine triad gene)
Signalling relations curated in SPIKE. Organism: Homo sapiens.

Upstream: E2F1 activates (+) FHIT by transcription regulation. Generated from Curie catalysis cre948 and reaction (re948) [Calzone 2008, PMID 18319725]
Interacts with: ATP6V0D1 (IP) [PMID 16713569]; FHIT (Y2H) [PMID 16189514]; FHIT (Y2H) [PMID 16189514]; UBE2I (IP) [PMID 16713569]